Otos (MGI:MGI:2672814)
GO-CAM causal activity model. Organism: Mus musculus.

Annotated activities:
- Otos acts causally upstream of or within sensory perception of sound [PMID 11880501]